Functions of DIC in C3 and C4 plants
The metabolite transporters of C4 photosynthesis. Oliver Mattinson, et al. Plant Cell. 2025 Nov;37(11). PMC12626647, F8

The functions of DIC in C3 and C4 plants. A) Left: Anaplerotic provision of malate to TCA cycle. Centre: Exchange of reducing equivalents between cytosol and mitochondria. Right: Mitochondrial malate/succinate exchange in conjunction with glyoxylate cycle and gluconeogenesis. B) Cell type–specific transcript abundance of DIC genes among NADP-ME and NAD-ME subtype C4 monocots. Abbreviations: BS, bundle sheath; FH, fumarate hydratase; Glyox cycle, glyoxylate cycle; M, mesophyll; METC, mitochondrial electron transport chain; SDH, succinate dehydrogenase; Succ, succinate; TPM, transcripts per million. Data sources described in Fig. 3. C) Function of DIC in C4 plants. Metabolites and pathways are shown in black. Enzymes and transporters are shown in blue. For other abbreviations, see previous figures
